Pathway figure: Proposed mechanism for CysLT1R-mediated AD pathology
Paper: CRISPR/Cas9-mediated CysLT1R deletion reverses synaptic failure, amyloidosis and cognitive impairment in APP/PS1 mice. Fang Chen, et al. Aging (Albany NY). 2021 Mar 15;13(5):6634-6661. PMC7993729, F7

Caption: The proposed mechanism for CysLT1R-mediated AD pathology. Aβ accumulation upregulates Cys-LTs inducing CysLT1R expression, which activates NF-κB pathway followed by increased release of proinflammatory cytokines. Consequently, proinflammatory cytokines induce neuronal apoptosis and KP dysregulation with increased expression of IDO and KYUN and the synthesis of QUIN. Moreover, neuroinflammation accelerates amyloid deposition, forming a vicious circle. This leads to NMDARs overactivation and excitotoxicity correlated with synaptic dysfunction and cognitive deficits.
